Category: Alcohol withdrawal syndrome
Organism: Homo sapiens
Source: DisGeNet, disease

Members (10):
1. AR, CCK, CYP19A1, GLUL, GSTM1, KDM4C, LEP, MPDZ, NGF, NQO1